Organism: Roseiflexus sp. (strain RS-1)

Sub-pathway: S-adenosyl-L-methionine from L-methionine
Step 1 of 1: S-adenosylmethionine synthase, gene metK (RoseRS_0489), UniProt A5UQL0, EC 2.5.1.6
  L-methionine + ATP + H2O = S-adenosyl-L-methionine + phosphate + diphosphate [RHEA:21080]
  Cofactors: Mg(2+), K(+)
  Location: Cytoplasm
  Function: Catalyzes the formation of S-adenosylmethionine (AdoMet) from methionine and ATP. The overall synthetic reaction is composed of two sequential steps, AdoMet formation and the subsequent tripolyphosphate hydrolysis which occurs prior to release of AdoMet from the enzyme.
  Evidence for the pathway: by sequence model

Pathway: S-adenosyl-L-methionine biosynthesis (amino-acid biosynthesis) in Roseiflexus sp. (strain RS-1).
